iBWG_1329: Threonine and Lysine Metabolism
Organism: Escherichia coli BW2952
19 reactions and 19 genes.

- L-Aspartate + ATP ⇌ 4-Phospho-L-aspartate + ADP in the cytosol. Aspartate kinase (EC 2.7.2.4), encoded by BWG_RS00010 or BWG_RS19930 or BWG_RS20360.
- L-Aspartate 4-semialdehyde + NADP+ + Phosphate ⇌ 4-Phospho-L-aspartate + H+ + NADPH in the cytosol. Aspartate-semialdehyde dehydrogenase (EC 1.2.1.11), encoded by BWG_RS17245.
- L-Allo-threonine + NADP+ ⇌ L-2-Amino-3-oxobutanoate + H+ + NADPH in the cytosol. L-allo-threonine dehydrogenase (EC 1.1.1.381), encoded by BWG_RS07530.
- L-2-Amino-3-oxobutanoate + H+ → Aminoacetone + CO2 in the cytosol. L-2-amino-3-oxobutanoate decarboxylation (spontaneous) (EC 1.1.1.381), spontaneous (no gene).
- Aminoacetone + H+ + NADH ⇌ 1-Aminopropan-2-ol + NAD+ in the cytosol. Aminopropanol dehydrogenase reversible (EC 2.3.1.37, 1.1.1.75), encoded by gldA.
- L-Homoserine + NADP+ ⇌ L-Aspartate 4-semialdehyde + H+ + NADPH in the cytosol. Homoserine dehydrogenase (NADPH) (EC 1.1.1.3), encoded by BWG_RS19930 or BWG_RS00010.
- L-Aspartate 4-semialdehyde + Pyruvate → 2,3-Dihydrodipicolinate + 2 H2O + H+ in the cytosol. Dihydrodipicolinate synthase, encoded by BWG_RS12370.
- 2,3-Dihydrodipicolinate + H+ + NADPH → NADP+ + 2,3,4,5-Tetrahydrodipicolinate in the cytosol. Dihydrodipicolinate reductase (NADPH) (EC 1.3.1.26), encoded by BWG_RS00150.
- H2O + Succinyl-CoA + 2,3,4,5-Tetrahydrodipicolinate → CoA + N-Succinyl-2-L-amino-6-oxoheptanedioate in the cytosol. Tetrahydrodipicolinate succinylase (EC 2.3.1.117), encoded by BWG_RS00840.
- 2-Oxoglutarate + N-Succinyl-LL-2,6-diaminoheptanedioate ⇌ L-Glutamate + N-Succinyl-2-L-amino-6-oxoheptanedioate in the cytosol. Succinyldiaminopimelate transaminase (EC 2.6.1.17), encoded by BWG_RS16870.
- ATP + L-Homoserine → ADP + H+ + O-Phospho-L-homoserine in the cytosol. Homoserine kinase (EC 2.7.1.39), encoded by BWG_RS00015.
- H2O + O-Phospho-L-homoserine → Phosphate + L-Threonine in the cytosol. Threonine synthase (EC 4.2.3.1), encoded by BWG_RS00020.
- L-Threonine → Acetaldehyde + Glycine in the cytosol. Threonine aldolase (EC 4.1.2.5, 4.1.2.48), encoded by BWG_RS12740 or BWG_RS04050.
- H2O + L-Threonine O-3-phosphate → Phosphate + L-Threonine in the periplasm. Phospho-L-threonine phosphatase (periplasmic) (EC 3.1.3), encoded by BWG_RS20890.
- H2O + N-Succinyl-LL-2,6-diaminoheptanedioate → LL-2,6-Diaminoheptanedioate + Succinate in the cytosol. Succinyl-diaminopimelate desuccinylase (EC 3.5.1.18), encoded by BWG_RS12330.
- LL-2,6-Diaminoheptanedioate ⇌ Meso-2,6-Diaminoheptanedioate in the cytosol. Diaminopimelate epimerase (EC 5.1.1.7), encoded by BWG_RS19260.
- Meso-2,6-Diaminoheptanedioate + H+ → CO2 + L-Lysine in the cytosol. Diaminopimelate decarboxylase (EC 4.1.1.20), encoded by BWG_RS14220.
- H+ + L-Lysine → 1,5-Diaminopentane + CO2 in the cytosol. Lysine decarboxylase (EC 4.1.1.18), encoded by BWG_RS00940.
- L-Allo-threonine → Acetaldehyde + Glycine in the cytosol. L-allo-Threonine Aldolase, encoded by BWG_RS12740 or BWG_RS04050.

Genes: gldA, BWG_RS17245, BWG_RS00010, BWG_RS19930, BWG_RS20360, BWG_RS07530, BWG_RS14220, BWG_RS19260, BWG_RS00150, BWG_RS12370, BWG_RS00015, BWG_RS00940, BWG_RS20890, BWG_RS16870, BWG_RS12330, BWG_RS00020, BWG_RS12740, BWG_RS04050, BWG_RS00840